D-glyceraldehyde-3-phosphate:NAD+ oxidoreductase (arsenate-transferring)
KEGG reaction R12785

Equation:
D-Glyceraldehyde 3-phosphate + Arsenate ion + NAD+ <=> 1-Arsono-3-phospho-D-glycerate + NADH

Compounds:
* NAD+ (C00003, C21H28N7O14P2)
* NADH (C00004, C21H29N7O14P2)
* D-Glyceraldehyde 3-phosphate (C00118, C3H7O6P)
* Arsenate ion (C11215, AsO4)
* 1-Arsono-3-phospho-D-glycerate (C22393, C3H6AsO10P)

Enzymes:
* glyceraldehyde-3-phosphate dehydrogenase (arsenate-transferring) (EC 1.2.1.107)

Cross-references:
* RHEA: 68563
